a fluoroquinolone (cpd44012) in ModelSEED biochemistry

MetaCyc a-fluoroquinolone-

Formed in:
- H+ [outside] + a fluoroquinolone [inside] <=> H+ [inside] + a fluoroquinolone [outside] (rxn58577)
- H2O [inside] + ATP [inside] + a fluoroquinolone [inside] => ADP [inside] + Phosphate [inside] + H+ [inside] + a fluoroquinolone [outside] (rxn58886)